catechol 1,2-dioxygenase
EC 1.13.11.1
Class: Oxidoreductases > Acting on single donors with incorporation of molecular oxygen (oxygenases) > With incorporation of two atoms of oxygen
Systematic name: catechol:oxygen 1,2-oxidoreductase
Also called: catechol-oxygen 1,2-oxidoreductase; 1,2-pyrocatechase; catechase; catechol 1,2-oxygenase; catechol dioxygenase; pyrocatechase; pyrocatechol 1,2-dioxygenase; CD I; CD II

## Reaction
  catechol + O2 = cis,cis-muconate

## Reactions in KEGG
  4-Chlorocatechol + Oxygen <=> 3-Chloro-cis,cis-muconate (R04258)
  4-Methylcatechol + Oxygen <=> 3-Methyl-cis,cis-hexadienedioate (R05299)
  3-Fluorocatechol + Oxygen <=> 2-Fluoro-cis,cis-muconate (R08114)
  4-Fluorocatechol + Oxygen <=> 3-Fluoro-cis,cis-muconate (R08115)
  Tetrachlorocatechol + Oxygen <=> Tetrachloro-cis,cis-muconate (R09134)
  Catechol + Oxygen <=> cis,cis-Muconate (R00817)

## Substrates
  catechol; O2

## Products
  cis,cis-muconate

## Pathways
  Chlorocyclohexane and chlorobenzene degradation (map00361)
  Benzoate degradation (map00362)
  Fluorobenzoate degradation (map00364)
  Toluene degradation (map00623)
  Metabolic pathways (map01100)
  Microbial metabolism in diverse environments (map01120)

## Comment
  Requires Fe3+. Involved in the metabolism of nitro-aromatic compounds by a strain of Pseudomonas putida.

## Orthologs
  catechol 1,2-dioxygenase (catA, K03381)

## History
  EC 1.13.11.1 created 1961 as EC 1.99.2.2, transferred 1965 to EC 1.13.1.1, transferred 1972 to EC 1.13.11.1

## References
  Hayaishi O. Direct oxygenation by O2, oxygenases. In: Boyer PD, Lardy H, Myrback K (eds). The Enzymes. 2nd ed. Vol. 8. New York: Academic Press; 1963. p. 353-371.
  HAYAISHI O et al. Studies on oxygenases; pyrocatechase. J Biol Chem 229:905-20 (1957) PMID:13502352
  SISTROM WR and STANIER RY. The mechanism of formation of beta-ketoadipic acid by bacteria. J Biol Chem 210:821-36 (1954) PMID:13211620
  Zeyer J et al. Influence of para-substituents on the oxidative metabolism of o-nitrophenols by Pseudomonas putida B2. Appl Environ Microbiol 52:334-9 (1986) PMID:3752997
